Phosphorylation of LKB1 by PDK1 Inhibits Cell Proliferation and Organ Growth by Decreased Activation of AMPK. PMID:36899949. (D.mel)
Organism: Drosophila melanogaster
Type: Gene Ontology causal activity model
Gene products: AMPKalpha, Lkb1, Mo25, Pdk1, Stlk

Steps, upstream to downstream:
1. protein serine/threonine kinase activity, enabled by Pdk1 [PMID 36899949]
   input: Lkb1 [PMID 36899949]
   occurs in: cytoplasmic side of plasma membrane [PMID 36899949]
   part of: negative regulation of TORC1 signaling [PMID 36899949]
   directly negatively regulates (-) step 2 (Lkb1 protein serine/threonine kinase activator activity) [PMID 36899949]

2. protein serine/threonine kinase activator activity, enabled by Lkb1 [PMID 36899949]
   input: AMPKalpha [PMID 36899949]
   occurs in: cytoplasmic side of plasma membrane [PMID 36899949]
   part of: positive regulation of TORC1 signaling (part of positive regulation of cell population proliferation) [PMID 36899949]
   directly positively regulates (+) step 5 (AMPKalpha AMP-activated protein kinase activity) [PMID 36899949]

3. protein serine/threonine kinase activator activity, enabled by Stlk [PMID 36899949]
   part of: positive regulation of TORC1 signaling [PMID 36899949]
   directly positively regulates (+) step 5 (AMPKalpha AMP-activated protein kinase activity) [PMID 36899949]

4. protein serine/threonine kinase activator activity, enabled by Mo25 [PMID 36899949]
   part of: positive regulation of TORC1 signaling [PMID 36899949]
   directly positively regulates (+) step 5 (AMPKalpha AMP-activated protein kinase activity) [PMID 36899949]

5. AMP-activated protein kinase activity, enabled by AMPKalpha [PMID 36899949]
   part of: positive regulation of TORC1 signaling (part of positive regulation of cell population proliferation) [PMID 36899949]